Curated chemical-gene interactions, Comparative Toxicogenomics Database
Organism: Choristoneura orae

Effects on cell and tissue processes:
- the compound results in increased cell death, in Cell Line (PMID 24188660)
- the compound results in decreased microtubule polymerization, in Cell Line (PMID 24188660)

Compound: Bacterial Toxins (MeSH D001427)
